Organism: Homo sapiens

Complexes listed under this subunit:
- [this subunit] x2 [PDB; PDB:7au2, PDB:7aua, PDB:8og4]

Subunit: EXTL3